# PPP2CA+PPP2R1A+PPP2R2B
Organism: Homo sapiens
Identifier: complex of P30153_P67775_Q00005

Regulation collected from pathway and interaction resources:
DAB2IP (Disabled homolog 2-interacting protein) activates PPP2CA+PPP2R1A+PPP2R2B [SIGNOR; PMID 20080667]

Intercellular roles and location: intracellular